Kinetic measurements of one enzymatic reaction
Eriobotrya japonica: (R)-mandelonitrile lyase (EC 4.1.2.10), B7VF77. Source: Purification and characterization of a novel (R)-hydroxynitrile lyase from Eriobotrya japonica (Loquat) (PMID 18540101).
  - forward direction; tissue seed; cofactor FAD; rate law Michaelis-Menten; pH 4; concentration(Cyanide) 0.111 M, Km(2,2-Dimethylpropanal) 0.0393 M, kcat/Km(2,2-Dimethylpropanal) 1.43e+04 M^-1 s^-1, kcat 164 s^-1, concentration(2,2-Dimethylpropanal) 0.044 M

Reaction: Cyanide + 2,2-Dimethylpropanal <-> (R)-2-Hydroxy-3,3-dimethylbutanenitrile (SABIO-RK)